microRNA: mmu-miR-219a-5p
Species: Mus musculus
Database: miRTarBase
Content: experimentally tested microRNA to target interactions; genes are those of the organism named

Repressed targets with strong evidence (9):
- Wee1 (WEE 1 homolog 1 (S. pombe)): Flow, Luciferase reporter assay, qRT-PCR, Western blot; PMID 27253431
- Zbtb18 (zinc finger and BTB domain containing 18): Luciferase reporter assay, qRT-PCR, Western blot, Microarray; Luciferase reporter assay, qRT-PCR, Western blot, Microarray, Other; PMID 20223197
- Camk2g (calcium/calmodulin-dependent protein kinase II gamma): Western blot, Luciferase reporter assay; Luciferase reporter assay, Immunohistochemistry, Western blot (site gacaauc); PMID 19196972, 25031391
- Sox6 (SRY (sex determining region Y)-box 6): Luciferase reporter assay, qRT-PCR, Western blot, Microarray; qRT-PCR, Luciferase reporter assay, Western blot, Microarray, Northern blot; PMID 20223197, 20223198
- Pdgfra (platelet derived growth factor receptor, alpha polypeptide): Luciferase reporter assay, qRT-PCR, Western blot, Microarray; PMID 20223197
- Hes5 (hes family bHLH transcription factor 5): qRT-PCR, Luciferase reporter assay, Western blot, Microarray, Northern blot; PMID 20223198
- Enpp6 (ectonucleotide pyrophosphatase/phosphodiesterase 6): Luciferase reporter assay, Western blot; PMID 20035504
- Foxj3 (forkhead box J3): Luciferase reporter assay, qRT-PCR, Western blot, Microarray; PMID 20223197
- Elovl7 (ELOVL fatty acid elongase 7): Luciferase reporter assay, Western blot; PMID 20035504

Weak evidence from HITS-CLIP, PMID 23142080 (3):
Gpr35, Bdp1, Chd6

Weak evidence from HITS-CLIP, PMID 25083871 (3):
Chmp1b2, Hipk3, Zfp148
